Ortholog: Ni-sirohydrochlorin a,c-diamide reductive cyclase subunit CfbD
KEGG ortholog K21611
Symbol: cfbD
EC: 6.3.3.7

Reactions catalysed:
ATP + Nickel-sirohydrochlorin a,c-diamide + 3 Reduced acceptor + H2O <=> ADP + Orthophosphate + 15,17(3)-Seco-F430-17(3)-acid + 3 Acceptor (R11628)

Pathways:
Porphyrin metabolism (map00860)
Metabolic pathways (map01100)
Biosynthesis of secondary metabolites (map01110)
Microbial metabolism in diverse environments (map01120)
Biosynthesis of cofactors (map01240)

Modules:
Coenzyme F430 biosynthesis, sirohydrochlorin => coenzyme F430 (M00836)

Functional classification:
Enzymes > 6. Ligases > 6.3  Forming carbon-nitrogen bonds > 6.3.3  Cyclo-ligases > 6.3.3.7  Ni-sirohydrochlorin a,c-diamide reductive cyclase

Cross-references:
COG: COG2710

References:
Zheng K et al. The biosynthetic pathway of coenzyme F430 in methanogenic and methanotrophic archaea. Science 354:339-342 (2016) doi:10.1126/science.aag2947
